Model for AP-3, AP-1, and BLOC-2 cooperation with Rab38 and Rab32 to mediate transport to maturing melanosomes
BLOC-2, AP-3, and AP-1 Proteins Function in Concert with Rab38 and Rab32 Proteins to Mediate Protein Trafficking to Lysosome-related Organelles. Jarred J. Bultema, et al. J Biol Chem. 2012 Jun 1;287(23):19550-19563. PMC3365991, F10

Model for AP-3, AP-1, and BLOC-2 cooperation with Rab38 and Rab32 to mediate transport to maturing melanosomes. Rab38 and Rab32 interact with AP-3, AP-1, and BLOC-2 at early endosome membrane domains where cargo such as the tyrosinases are concentrated and packaged into transport intermediates. Upon budding, some components of the coat (AP-3, AP-1, and clathrin) dissociate from the vesicle but others remain bound (Rab32, Rab38, and possibly BLOC-2) to mediate further transport, tethering, and fusion with maturing melanosomes. During melanosome biogenesis, transition between stage II and stage III occurs upon incorporation of the melanogenic enzymes with the concomitant beginning of melanin synthesis, and thus vesicles defined by Rab32 and Rab38 likely target this melanosome maturation stage. Deficiency in different components of these pathways elicits cargo accumulation in the early endosomes that eventually leaks into other pathways such as the recycling pathway toward the plasma membrane or the late endosome/multivesicular body (MVB) degradative pathway.

Candidate Homo sapiens genes, from OCR of the figure and alias matching: FOSB, JUN, JUNB, JUND, FOS, FOSL1, TFAP2A, RAB32, FOSL2
